# FTIP4, calcium-dependent lipid-binding (CaLB domain) plant phosphoribosyltransferase family protein (Arabidopsis thaliana)

Lipid-related gene in the LIPID MAPS Proteome Database (LMP009990). Gene ID 841582. UniProt Q9C8H3.

Synonyms: F19C24.20; F19C24_20
GO function: transferase activity, transferring glycosyl groups (IEA)
GO component: cell wall (IDA); endoplasmic reticulum (IDA); plasmodesma (IDA)
Domains: C2 domain; PRibTrfase_C